Thiamine diphosphate biosynthesis in Bacillus anthracis (strain CDC 684 / NRRL 3495)

Class: Cofactor biosynthesis

Member: Phosphomethylpyrimidine synthase, gene thiC (BAMEG_5511), UniProt C3LEJ7, EC 4.1.99.17
  5-amino-1-(5-phospho-beta-D-ribosyl)imidazole + S-adenosyl-L-methionine = 4-amino-2-methyl-5-(phosphooxymethyl)pyrimidine + CO + 5'-deoxyadenosine + formate + L-methionine + 3 H(+) [RHEA:24840]
  Cofactors: [4Fe-4S] cluster
  Evidence for the pathway: by sequence model
Member: Thiazole synthase, gene thiG (BAMEG_3827), UniProt C3LFA6, EC 2.8.1.10
  [ThiS sulfur-carrier protein]-C-terminal-Gly-aminoethanethioate + 2-iminoacetate + 1-deoxy-D-xylulose 5-phosphate = [ThiS sulfur-carrier protein]-C-terminal Gly-Gly + 2-[(2R,5Z)-2-carboxy-4-methylthiazol-5(2H)-ylidene]ethyl phosphate + 2 H2O + H(+) [RHEA:26297]
  Location: Cytoplasm
  Evidence for the pathway: by sequence model
Member: Probable tRNA sulfurtransferase, gene thiI (BAMEG_4930), UniProt C3L9V4, EC 2.8.1.4
  [ThiI sulfur-carrier protein]-S-sulfanyl-L-cysteine + a uridine in tRNA + 2 reduced [2Fe-2S]-[ferredoxin] + ATP + H(+) = [ThiI sulfur-carrier protein]-L-cysteine + a 4-thiouridine in tRNA + 2 oxidized [2Fe-2S]-[ferredoxin] + AMP + diphosphate [RHEA:24176]
  [ThiS sulfur-carrier protein]-C-terminal Gly-Gly-AMP + S-sulfanyl-L-cysteinyl-[cysteine desulfurase] + AH2 = [ThiS sulfur-carrier protein]-C-terminal-Gly-aminoethanethioate + L-cysteinyl-[cysteine desulfurase] + A + AMP + 2 H(+) [RHEA:43340]
  Location: Cytoplasm
  Evidence for the pathway: by sequence model

Sub-pathway: 4-methyl-5-(2-phosphoethyl)-thiazole from 5-(2-hydroxyethyl)-4-methylthiazole
Step 1 of 1: Hydroxyethylthiazole kinase, gene thiM (BAMEG_0442), UniProt C3L626, EC 2.7.1.50
  5-(2-hydroxyethyl)-4-methylthiazole + ATP = 4-methyl-5-(2-phosphooxyethyl)-thiazole + ADP + H(+) [RHEA:24212]
  Cofactors: Mg(2+)
  Evidence for the pathway: by sequence model

Sub-pathway: thiamine phosphate from 4-amino-2-methyl-5-diphosphomethylpyrimidine and 4-methyl-5-(2-phosphoethyl)-thiazole
Step 1 of 1: Thiamine-phosphate synthase, gene thiE (BAMEG_0443), UniProt C3L627, EC 2.5.1.3
  2-[(2R,5Z)-2-carboxy-4-methylthiazol-5(2H)-ylidene]ethyl phosphate + 4-amino-2-methyl-5-(diphosphooxymethyl)pyrimidine + 2 H(+) = thiamine phosphate + CO2 + diphosphate [RHEA:47844]
  2-(2-carboxy-4-methylthiazol-5-yl)ethyl phosphate + 4-amino-2-methyl-5-(diphosphooxymethyl)pyrimidine + 2 H(+) = thiamine phosphate + CO2 + diphosphate [RHEA:47848]
  4-methyl-5-(2-phosphooxyethyl)-thiazole + 4-amino-2-methyl-5-(diphosphooxymethyl)pyrimidine + H(+) = thiamine phosphate + diphosphate [RHEA:22328]
  Cofactors: Mg(2+)
  Function: Condenses 4-methyl-5-(beta-hydroxyethyl)thiazole monophosphate (THZ-P) and 2-methyl-4-amino-5-hydroxymethyl pyrimidine pyrophosphate (HMP-PP) to form thiamine monophosphate (TMP).
  Evidence for the pathway: by sequence model
